SynGO synapse annotation of Fga
Organism: Mus musculus
Type: Gene Ontology causal activity model
Rationale: The supplemental table S1 contains 1264 proteins identified in the PSD preparation (Synaptic junctional protein preparation). FIBA was found as Q99K47. Part of the fibrin matrix; currently a potential association with synapses is only based on several proteomic studies.. Experimental description: Briefly adult mouse brains (2-16 months, 20 animals, 10 g wet weight) were homogenized ... p. 915
Gene products: Fga

Annotated activities:
1. activity of Fga [cell fractionation, mass spectrometry: PMID 16452087]
   occurs in: synapse (part of brain) [PMID 16452087]